Reaction: (2E,5Z,8Z)-tetradecatrienoyl-CoA (MNXM1094251) + FADH2 (MNXM1105762) = (5Z,8Z)-tetradecadienoyl-CoA (MNXM1094262) + FAD (MNXM1364149)
Not balanced or not checked.

The same reaction in each source database:
- BiGG: Flavin adenine dinucleotide reduced + (2E,5Z,8Z)-tetradecatrienoyl-CoA = Flavin adenine dinucleotide oxidized + (5Z,8Z)-tetradecadienoyl-CoA

Names: Acyl-CoA dehydrogenase (14:2(5Z,8Z)); Acyl-CoA oxidase (14:2(5Z,8Z))

Source identifiers: BiGG ACOADH142_5Z8Z_m, BiGG ACOAOX142_5Z8Z_x
MetaNetX MNXR154334
